Reaction: all-trans-beta-carotene (MNXM1108250) + a reduced two electron carrier (MNXM36) + O2 (MNXM735438) = beta-cryptoxanthin (MNXM729605) + Acceptor (MNXM8975) + H2O (WATER)
Not balanced or not checked.
Compounds:
- all-trans-beta-carotene (MNXM1108250; chebi:17579), C40H56, charge 0, SMILES CC1=C(/C=C/C(C)=C/C=C/C(C)=C/C=C/C=C(C)/C=C/C=C(C)/C=C/C2=C(C)CCCC2(C)C)C(C)(C)CCC1
- a reduced two electron carrier (MNXM36; metacycM:Donor-H2), H4*, charge 0, SMILES [H][*]([H])([H])[H]
- O2 (MNXM735438; chebi:15379), O2, charge 0, SMILES O=O
- beta-cryptoxanthin (MNXM729605; chebi:10362), C40H56O, charge 0, SMILES CC1=C(/C=C/C(C)=C/C=C/C(C)=C/C=C/C=C(C)/C=C/C=C(C)/C=C/C2=C(C)C[C@@H](O)CC2(C)C)C(C)(C)CCC1
- Acceptor (MNXM8975; keggC:C00028)
- H2O (WATER; mnx:WATER), H2O, charge 0, SMILES [H]O[H]

The same reaction in each source database:
- ModelSEED: O2 + beta-Carotene + Donor-H2 = H2O + beta-Cryptoxanthin + Acceptor

Names: beta-carotene 3-hydroxylase; RXN-8025.r
EC numbers: 1.14.13.129 (Transferred entry: 1.14.15.24)
Source identifiers: ModelSEED rxn38449
MetaNetX MNXR182530
